MNXR199045: teichoic acid glycerol-phosphate transferase

Reaction: CMP + G13172 = 4-O-[(2R)-1-Glycerophospho]-N-acetyl-beta-D-mannosaminyl-(1->4)-N-acetyl-alpha-D-glucosaminyl-diphospho-ditrans,octacis-undecaprenol + CDP-glycerol
Not balanced or not checked.
Compounds:
- CMP (MNXM1103302; chebi:60377), C9H12N3O8P, charge -2, SMILES NC1=NC(=O)N([C@@H]2O[C@H](COP(=O)([O-])[O-])[C@@H](O)[C@H]2O)C=C1
- G13172 (MNXM1566023; keggG:G13172)
- 4-O-[(2R)-1-Glycerophospho]-N-acetyl-beta-D-mannosaminyl-(1->4)-N-acetyl-alpha-D-glucosaminyl-diphospho-ditrans,octacis-undecaprenol (MNXM1566016; keggG:G13165)
- CDP-glycerol (MNXM740148; chebi:58311), C12H19N3O13P2, charge -2, SMILES NC1=NC(=O)N([C@@H]2O[C@H](COP(=O)([O-])OP(=O)([O-])OC[C@H](O)CO)[C@@H](O)[C@H]2O)C=C1
EC numbers: 2.7.8.45 (teichoic acid glycerol-phosphate transferase)

The same reaction in each source database:
- KEGG R12868: CDP-glycerol + 4-O-[(2R)-1-Glycerophospho]-N-acetyl-beta-D-mannosaminyl-(1->4)-N-acetyl-alpha-D-glucosaminyl-diphospho-ditrans,octacis-undecaprenol <=> CMP + G13172
